oxaprozin-1-glucuronide
Homo sapiens, Comparative Toxicogenomics Database, MeSH C050117

Effects on cell and tissue processes:
- oxaprozin-1-glucuronide results in increased protein modification process, in Microsomes, Liver (PMID 26528891)
